chemical entity (cpd39797) in ModelSEED biochemistry

ChEBI 24431

Formed in:
- O2 + Pterin <=> Isoxanthopterin + chemical entity (rxn48783)
- O2 + Nitroethane <=> H+ + Acetaldehyde + Nitrite + chemical entity (rxn49843)
- Cyclic de-hypoxanthine futalosine <=> 1,4-Dihydroxy-6-naphthoate + chemical entity (rxn50138)